Canonical pathways
Genome-wide analysis of the rat colon reveals proximal-distal differences in histone modifications and proto-oncogene expression. Karen Triff, et al. Physiol Genomics. 2013 Dec 15;45(24):1229-1243. PMC3882682, F8

Canonical pathways. A: the PI3K signaling pathway was the most significantly affected canonical pathway in terms of H3K4me3 occupancy and RNA transcription. PI3K signaling activates cell survival, cell growth, and cell cycle and contributes to colon carcinogenesis. Orange highlights indicate the differential expression of genes enriched at the H3K4 trimethylation and mRNA levels. Red highlighted genes represent overexpression (distal > proximal) and green represents underexpression in the distal colon at the RNA level. PI3K-related genes differentially regulated solely at the H3K4me3 level are highlighted in pink and yellow, representing up- and downregulated genes, respectively. B: Venn diagram showing the overlap between canonical pathways linked to changes in H3K4me3 occupancy and RNA transcription.

Possible Homo sapiens genes, matched automatically to the figure's text: C3, CD81, CD19, CR2, TLR4, IL4R, CD180, RAC1, BLK, SYK, BTK, BCL10
